MNXR97357: 2,3-dehydroadipyl-CoA hydratase

Reaction: (3S)-3-Hydroxyadipyl-CoA (MNXM1363953) = 2,3-dehydroadipyl-CoA (MNXM739676) + H2O (WATER)
Not balanced or not checked.
Compounds:
- (3S)-3-Hydroxyadipyl-CoA (MNXM1363953; biggM:3hadpcoa)
- 2,3-dehydroadipyl-CoA (MNXM739676; biggM:23dhacoa)
- H2O (WATER; mnx:WATER), H2O, charge 0, SMILES [H]O[H]
EC numbers: 4.2.1.17 (enoyl-CoA hydratase)

The same reaction in each source database:
- BiGG DHACOAH (2,3-dehydroadipyl-CoA hydratase): (3S)-3-Hydroxyadipyl-CoA = 2,3-dehydroadipyl-CoA + H2O H2O
